EC 3.1.3.100: thiamine phosphate phosphatase

Reaction catalysed:
- thiamine phosphate + H2O = thiamine + phosphate
Comments:
- The enzyme participates in the thiamine biosynthesis pathway in eukaryotes and a few prokaryotes.
- These organisms lack EC 2.7.4.16 and need to convert thiamine phosphate to thiamine diphosphate, the active form of the vitamin, by first removing the phosphate group, followed by diphosphorylation by EC 2.7.6.2.
Class: Hydrolases (EC 3.-.-.-) > Acting on ester bonds (EC 3.1.-.-) > Phosphoric monoester hydrolases (EC 3.1.3.-)
Rhea reactions: thiamine phosphate + H2O = thiamine + phosphate (RHEA:47948)
Cofactors recorded on its proteins: Mg(2+) (1)

Swiss-Prot proteins (2 in 1 organisms):
- Arabidopsis thaliana (Mouse-ear cress): At4g29530 (Q9SU92), TH2 (F4KFT7)
